Complex: Ric-8A G(i) alpha-2 subunit complex
Organism: Rattus norvegicus
Source: CORUM 5.0

Subunits:
- Gnai2
- Ric8a